# Estrogen-related receptor-β
Class: nuclear hormone receptor
Family: 3B. Estrogen-related receptors
Genes: human ESRRB; mouse Esrrb; rat Esrrb

Ligands:
1. Approved drug: diethylstilbestrol (antagonist; pIC50 4.8-5.3; human; PMID 11297507)
2. DY131 (agonist; human; PMID 15713377)
3. biochanin A (agonist; human; PMID 14638870)
4. daidzein (agonist; human; PMID 14638870)
5. genistein (agonist; human; PMID 14638870)